MNXR115038: methylene-fatty-acyl-phospholipid synthase

Reaction: S-adenosyl-L-homocysteine (MNXM1102167) + a [phospholipid] methylene fatty acid (MNXM16897) = S-adenosyl-L-methionine (MNXM1363767) + a [phospholipid] olefinic fatty acid (MNXM727652)
Not balanced or not checked.
EC numbers: 2.1.1.16 (methylene-fatty-acyl-phospholipid synthase)

The same reaction in each source database:
- MetaCyc 2.1.1.16-RXN: S-adenosyl-L-methionine + a [phospholipid] olefinic fatty acid => a [phospholipid] methylene fatty acid + S-adenosyl-L-homocysteine + H+
